L-arginine degradation via AST pathway in Aliivibrio fischeri (strain ATCC 700601 / ES114) (Vibrio fischeri)

Class: Amino-acid degradation

Sub-pathway: L-glutamate and succinate from L-arginine
Step 2 of 5: N-succinylarginine dihydrolase, gene astB (VF_A0847), UniProt Q5DZ79, EC 3.5.3.23
  N(2)-succinyl-L-arginine + 2 H2O + 2 H(+) = N(2)-succinyl-L-ornithine + 2 NH4(+) + CO2 [RHEA:19533]
  Function: Catalyzes the hydrolysis of N(2)-succinylarginine into N(2)-succinylornithine, ammonia and CO(2).
  Evidence for the pathway: by sequence model
Step 4 of 5: N-succinylglutamate 5-semialdehyde dehydrogenase, gene astD (VF_2282), UniProt Q5E2G9, EC 1.2.1.71
  N-succinyl-L-glutamate 5-semialdehyde + NAD(+) + H2O = N-succinyl-L-glutamate + NADH + 2 H(+) [RHEA:10812]
  Evidence for the pathway: by sequence model
